# Targets of GZF3

Organism: Saccharomyces cerevisiae S288C
Source: Saccharomyces Genome Database

Activated targets (1):
- UGA4 (YDL210W), Uga4p: gamma-aminobutyric acid import

Regulator gene: YJL110C, Gzf3p
